# aminoglycoside phosphotransferase
KEGG ortholog K20598
Symbol: genP, gntI

Reactions catalysed
Antibiotic JI-20A <=> Gentamicin C1a (R11302)
Antibiotic JI-20Ba <=> Gentamicin C2a (R11303)
Antibiotic JI-20B <=> Gentamicin C2 (R11304)

Pathways
Neomycin, kanamycin and gentamicin biosynthesis (map00524)
Biosynthesis of secondary metabolites (map01110)

References
Shao L et al. Characterization of a key aminoglycoside phosphotransferase in gentamicin biosynthesis. Bioorg Med Chem Lett 23:1438-41 (2013) doi:10.1016/j.bmcl.2012.12.064
